dofetilide
organism not stated, Comparative Toxicogenomics Database, MeSH C063533

Dofetilide binds to protein:
- KCNH2, MMP3, MMP9 (PMID 21634430)
